Organism: Escherichia coli K-12 MG1655
EC: 1.3.5.3
General function: Involved in FMN binding
Specific function: Catalyzes the 6-electron oxidation of protoporphyrinogen-IX to form protoporphyrin-IX. Does not use oxygen directly. Is coupled to the respiratory chain

Metabolites
Fumaric acid; Hydrogen peroxide; Menaquinol 6; Menaquinone; Menaquinone-1; Oxygen; Protoporphyrin IX; Protoporphyrinogen IX; Succinic acid; Water

Gene Ontology
Function: binding; catalytic activity; electron carrier activity; FMN binding; nucleotide binding; oxidoreductase activity

References
PMID 9278503, PMID 1379743, PMID 16738553, PMID 2243799, PMID 7788523, PMID 7916647

Protein: Protoporphyrinogen oxidase (hemG, b3850, UniProt P0ACB4); also called PPO